RHEA:63740: 2-phenylacetaldehyde + NADH + H(+) = 2-phenylethanol + NAD(+)

Left side:
- 2-phenylacetaldehyde [phenylacetaldehyde]: CHEBI:16424; formula C8H8O, charge 0; SMILES O=CCc1ccccc1
- NADH [NADH(2−)]: CHEBI:57945; formula C21H27N7O14P2, charge -2; SMILES NC(=O)C1=CN([C@@H]2O[C@H](COP(=O)([O-])OP(=O)([O-])OC[C@H]3O[C@@H](n4cnc5c(N)ncnc54)[C@H](O)[C@@H]3O)[C@@H](O)[C@H]2O)C=CC1
- H(+) [hydron]: CHEBI:15378; formula H, charge 1; SMILES [H+]
Right side:
- 2-phenylethanol: CHEBI:49000; formula C8H10O, charge 0; SMILES OCCc1ccccc1
- NAD(+) [NAD(1−)]: CHEBI:57540; formula C21H26N7O14P2, charge -1; SMILES NC(=O)c1ccc[n+]([C@@H]2O[C@H](COP(=O)([O-])OP(=O)([O-])OC[C@H]3O[C@@H](n4cnc5c(N)ncnc54)[C@H](O)[C@@H]3O)[C@@H](O)[C@H]2O)c1
Reaction SMILES (left to right): [H]C(=O)CC1=CC=CC=C1.NC(=O)C1=CN([C@@H]2O[C@H](COP(=O)([O-])OP(=O)([O-])OC[C@H]3O[C@@H](N4C=NC5=C4N=CN=C5N)[C@H](O)[C@@H]3O)[C@@H](O)[C@H]2O)C=CC1.[H+]>>OCCC1=CC=CC=C1.NC(=O)C1=CC=C[N+]([C@@H]2O[C@H](COP(=O)([O-])OP(=O)([O-])OC[C@H]3O[C@@H](N4C=NC5=C4N=CN=C5N)[C@H](O)[C@@H]3O)[C@@H](O)[C@H]2O)=C1
Status: approved, chemically balanced.
Gene Ontology function: GO:0004022 alcohol dehydrogenase (NAD+) activity
Specific form of: a primary alcohol + NAD(+) = an aldehyde + NADH + H(+) (RHEA:10736)

Enzymes curated in Swiss-Prot (1 proteins, 1 organisms):
- Rosa hybrid cultivar: PAR, Phenylacetaldehyde reductase (A0A0B6VQ48; physiological direction left-to-right; experimental; PMID:20650544)

Literature: PMID:17928708
